MYOM2 (myomesin (M-protein) 2, 165kDa)
Signalling relations curated in SPIKE. Organism: Homo sapiens.

Member of: Myo (family)